IARS1 (Homo sapiens): relations recorded in HumanCyc
Pathway Commons derived these pairs by rule from the database's reactions. Any PMIDs belong to those reactions, and may not test the pair.

IARS1 catalyses a step that follows the step catalysed by SLC6A18 [PMID 19478081].
IARS1 catalyses a step that precedes the step catalysed by AK1; AK2 [PMID 5484814, 6182143, 8052601, 8078941, 8188258, 8449960 and 5 more]; AK3; AK4; AK5 [PMID 10215863]; AK7; AK8; AMPD1 [PMID 1429593, 8052601, 8078941, 8188258, 8449960, 9278442 and 5 more]; AMPD2 [PMID 1429593, 7646062, 8052601, 8078941, 8188258, 8449960 and 7 more]; AMPD3 [PMID 1429593, 8052601, 8078941, 8188258, 8449960, 9278442 and 5 more]; NT5C1A [PMID 8967393, 11133996]; NT5C1B [PMID 8052601, 8078941, 8188258, 8449960, 9278442, 11690631 and 5 more]; NT5C2; NT5C3A; NT5E.